# mmu-miR-671-5p

Organism: Mus musculus
Source: miRTarBase
Content: experimentally tested microRNA to target interactions; genes are those of the organism named

Weak evidence from HITS-CLIP, PMID 21258322 (3):
- St6galnac6 (ST6 (alpha-N-acetyl-neuraminyl-2,3-beta-galactosyl-1,3)-N-acetylgalactosaminide alpha-2,6-sialyltransferase 6)
- Nup214 (nucleoporin 214)
- Limd2 (LIM domain containing 2)

Weak evidence from HITS-CLIP, PMID 23142080 (2):
Pphln1 Scn2b

Weak evidence from HITS-CLIP, PMID 25083871 (1):
- Pctp (phosphatidylcholine transfer protein)
